Pathway figure: Cellular interaction of immune cells and stem cells in the jaw
Paper: Interaction between immuno-stem dual lineages in jaw bone formation and injury repair. Ziyi Liu, et al. Front Cell Dev Biol. 2024;12(NA). PMC10950953, F5
Automatic matches of the figure's words to Homo sapiens gene names (unchecked): MSC, IL22, CCL2

Caption: Cellular interaction of immune cells and stem cells in the jaw. Immune cells and MSCs in the jaw have multiple modes of action, paracrine, signaling pathways, ligand and receptor binding, etc. Immune cells produce IL-35, IL-33, OSM, etc., which act on MSCs through paracrine. MSCs can produce CCL2 to polarize macrophages towards M2 type, and can also produce EVs to regulate Treg/Th17 balance. Neutrophils can recruit MSCs by producing SDF-α
